N-(1H-1,3-benzodiazol-2-yl)carbamate + H(+) = 2-aminobenzimidazole + CO2
Rhea reaction RHEA:78419

Left side:
- N-(1H-1,3-benzodiazol-2-yl)carbamate: CHEBI:228250; formula C8H6N3O2, charge -1; SMILES O=C([O-])Nc1nc2ccccc2[nH]1
- H(+) [hydron]: CHEBI:15378; formula H, charge 1; SMILES [H+]
Right side:
- 2-aminobenzimidazole: CHEBI:27822; formula C7H7N3, charge 0; SMILES Nc1nc2ccccc2[nH]1
- CO2 [carbon dioxide]: CHEBI:16526; formula CO2, charge 0; SMILES O=C=O
Reaction SMILES (left to right): O=C([O-])NC1=NC2=CC=CC=C2N1.[H+]>>NC1=NC2=CC=CC=C2N1.O=C=O
Status: approved, chemically balanced.
Cross-references: MetaCyc RXN-24158; KEGG R13240
Comment: This reaction may occur spontaneously RHEA:78419 part of RHEA:78411

Enzymes curated in Swiss-Prot (1 proteins, 1 organisms):
- Nocardioides sp. (strain SG-4G): mheI, Carbendazim hydrolyzing esterase (C8CP46; curator inference)

Literature: PMID:20228105
